leucopelargonidin and leucocyanidin biosynthesis

Organism: Arabidopsis thaliana
Source: AraCyc PMN 17

Identifier: PWY1F-823
Pathway class: Leucoanthocyanidin (flavan-3,4-diols) Biosynthesis
Linked pathways: proanthocyanidins biosynthesis from flavanols -> anthocyanin biosynthesis; (2R,3S,4S)-leucocyanidin -> proanthocyanidins biosynthesis from flavanols -> anthocyanin biosynthesis; (2R,3S,4S)-leucopelargonidin -> proanthocyanidins biosynthesis from flavanols -> anthocyanin biosynthesis
References: PMID 12828368, 12435592, 15720617, 11402179, 11287230, 10504566, 10536025, 8223617, 8685272, 11030432, 22363429, 23991027, 12472686

Summary:
Supporting evidence for this pathway in Arabidopsis thaliana col: The expected taxonomic range of the pathway includes Arabidopsis thaliana col, and, enzyme(s) that catalyzes one or more of the key reactions in this pathway were predicted in Arabidopsis thaliana col. Summary from MetaCyc: General Background Leucoanthocyanidins such as leucopelargonidin and leucocyanidin are colorless intermediates in the biosynthetic course to build up the corresponding colored anthocyanins (anthocyanin biosynthesis) [PMID 12828368]. Leucoanthocyanidins are compounds at a branch-point embedded in that metabolic sequence. They either can be oxidized to form anthocyanins or can be reduced to serve as precursors for catechins and proanthocyanins (proanthocyanidins biosynthesis from flavanols) [PMID 12435592] [PMID 15720617]. As such leucoanthocyanidins represent an important regulatory point to feed a range of flavonoid subclasses of diverse biological properties [PMID 11402179]. Flavonoids are extensively modified by a number of reactions such as hydroxylation, methylation, glycosylation and acylation. The hydroxylation of the flavonoid B-ring at the 3',4' or 5' position leads to a variety of flavonoids contributing to different colors of flowers and seeds [PMID 11287230]. The monohydroxylated leucopelargonidin and the dihydroxylated leucocyanidin give rise to anthocyanins adding red/pink colors to a broad variety of plants, including Arabidopsis thaliana [PMID 10504566] [PMID 10536025]. About This Pathway Leucopelargonidin and leucocyanidin derive from dihydrokaempferol and dihydroquercetin, respectively which, in turn are either formed by a Fe2+/oxoglutarate-dependent hydroxylation of naringenin to generate dihydrokaempferol and eriodictyol to make dihydroquercetin [PMID 8223617] [PMID 8685272] or a cytochrome P450-dependent monooxygenase (flavonoid 3'hydroxylase) which hydroxylates dihydrokaempferol to form dihydroquercetin [PMID 11030432]. The discernible step in the biosynthetic route towards leucoanthocyanidins is the stereospecific reduction of 2R,3R)-dihydroflavonols carried out by dihydroflavonol 4-reductase. The enzyme exhibits a pronounced substrate specificity which determines a visible pattern of anthocyanins, catechins and proanthocyanidins indicative for certain species [PMID 12435592]. The reduction of (+)-dihydrokaempferol and (+)-taxifolin to form the respective leucoanthocyanins is considered the rate-limiting step in the pathway [PMID 22363429]. However, the dihyfroflavonol 4-reductase (DFR) catalyzed reaction is at an branch-point for both anthocyanin and condensed tannins biosynthesis (compare proanthocyanidins biosynthesis from flavanols). The finding that isoenzymes of DFR within the same species, e.g. Ginkgo biloba [PMID 23991027], Populus trichocarpa [PMID 22363429] and Populus tremuloides [PMID 12472686] are rather involved in condensed tannins synthesis than in anthocyanin accumulation indicates a functional shift of the enzyme that supports the systemic herbivore response in wooden species [PMID 12472686]. The lack of the B-ring modifying enzyme flavonoid 3',5'-hydroxylase catalyzing the formation of 3',4',5'-pentahydroxylated compounds and derivatives thereof (e.g. dihydromyricetin) in Arabidopsis [PMID 10536025] prevents the biosynthesis of the glucosylated anthocyanidins delphinidin, petunidin and malvidin, contributing to the blue/violet colors in plants (compare leucodelphinidin biosynthesis).

Reaction steps:
1. (+)-dihydrokaempferol + a reduced [NADPH-hemoprotein reductase] + dioxygen => (+)-taxifolin + an oxidized [NADPH-hemoprotein reductase] + H2O + H+ (EC 1.14.14.82; RXN-525)
   enzyme: flavonoid 3-hydroxylase, encoded by CYP75B1 (AT5G07990); evidence: PMID 11030432. Note: TargetP location: * The gene encoding the flavonoid 3'-hydroxylase in Arabidopsis thaliana was isolated and its molecular function verfied by recombinant expression in yeast. The enzyme converted both naringenin and dihydrokaempferol into the corresponding 3',4'-hydroxylated products, i.e. eriodictyol and dihydroquercetin respectively. The enzyme has been characterized as a cytochrome P450-dependent monooxygenase and was highly expressed in senescing leaves, flowers and siliques [PMID 11030432]
2. (2S)-eriodictyol + dioxygen + 2-oxoglutarate => (+)-taxifolin + CO2 + succinate (EC 1.14.11.9; RXN-7775)
   enzyme: flavanone 3β-hydroxylase, encoded by AT3G51240
3. (+)-taxifolin + NADPH + 2 H+ => (2R,3S,4S)-leucocyanidin + NADP+ (EC 1.1.1.219; RXN-600)
   enzyme: dihydroflavonol 4-reductase, encoded by TT3 (AT5G42800)
   follows step 1
4. (+)-dihydrokaempferol + NADPH + H+ => (2R,3S,4S)-leucopelargonidin + NADP+ (EC 1.1.1.219; DIHYDROKAEMPFEROL-4-REDUCTASE-RXN)
   no enzyme is linked to this step in the database

Genes (6): TT7, F3H, DFR, AT4G27250, AT4G12334, CYP78A9
